Pathway figure: Molecular mechanism by which miR-601 downregulation inhibits the proliferation, migration and invasion of PCSCs by activating KRT5, and subsequently inhibiting the Wnt signaling pathway
Paper: miR-601 inhibits proliferation, migration and invasion of prostate cancer stem cells by targeting KRT5 to inactivate the Wnt signaling pathway. Hongbing Du, et al. Int J Clin Exp Pathol. 2019;12(12):4361-4379. PMC6949885, F15
Possible Homo sapiens genes, matched automatically to the figure's text: WNT1, GSK3B, CTNNB1, MIR601, NANOG

Caption: Molecular mechanism by which miR-601 downregulation inhibits the proliferation, migration and invasion of PCSCs by activating KRT5, and subsequently inhibiting the Wnt signaling pathway. PCSC, prostate cancer stem cell; KRT5, keratin 5.
